Traumatin (cpd15025) in ModelSEED biochemistry

formula C12H19O3, charge -1, mass 211.0; SMILES O=C/C=C/CCCCCCCCC(=O)[O-]; InChIKey INMKWUNQKOWGEZ-VQHVLOKHSA-M

Synonyms: (10E)-12-oxo-dodec-10-enoate; (10E)-12-oxo-dodecenoate; (10E)-traumatin; (10E)-12-Oxododecenoic acid; 12-oxo-(10E)-dodecenoic acid; 12-oxo-10E-dodecenoic acid; 12-oxo-trans-10-dodecenoate; 12-oxo-t-10-dodecenoate

KEGG C16309; MetaCyc 12-OXO-TRANS-10-DODECENOATE

Formed in:
- 12-Oxo-9(Z)-dodecenoic acid <=> Traumatin (rxn07662, EC 5.3.3.-)
- Traumatin [outside] <=> Traumatin [inside] (rxn29347)
Consumed in:
- O2 + 2 Traumatin => 2 H+ + 2 Traumatic acid (rxn59973)